Reaction: diphosphate + 2-methyl-6-(all-trans-nonaprenyl)benzene-1,4-diol + CO2 = H(+) + homogentisate + all-trans-nonaprenyl diphosphate
Mass and charge balanced.

The same reaction in each source database:
- MetaCyc: all-trans-nonaprenyl diphosphate + homogentisate + H+ => 2-methyl-6-all-trans-nonaprenyl-1,4-benzoquinol + CO2 + diphosphate
- Rhea: all-trans-nonaprenyl diphosphate + homogentisate + H(+) = 2-methyl-6-(all-trans-nonaprenyl)benzene-1,4-diol + CO2 + diphosphate
- ModelSEED: Homogentisate + Solanesyl diphosphate = CO2 + PPi + 2-Methyl-6-solanyl-1,4-benzoquinol

Names: all-trans-nonaprenyl-diphosphate:homogentisate nonaprenyltransferase (decarboxylating); R08782; all-trans-nonaprenyl-diphosphate:homogentisate nonaprenyltransferase(decarboxylating); RXN-2761.d; homogentisate solanesyltransferase
EC numbers: 2.5.1.-; 2.5.1.117 (homogentisate solanesyltransferase)
Source identifiers: MetaCyc RXN-2761, Rhea 37995, ModelSEED rxn14085, ModelSEED rxn23804
MetaNetX MNXR196181
